6-Methylsalicylyl-CoA
KEGG compound C21312

Properties
Formula: C29H42N7O18P3S
Exact mass: 901.1520
Mol weight: 901.67

Reactions
ATP + 6-Methylsalicylate + CoA <=> AMP + Diphosphate + 6-Methylsalicylyl-CoA (R11370, EC 6.2.1.-)
S-Adenosyl-L-methionine + 6-Methylsalicylyl-CoA <=> S-Adenosyl-L-homocysteine + 3,6-Dimethylsalicylyl-CoA (R11371, EC 2.1.1.-)

Pathways
Biosynthesis of enediyne antibiotics (map01059)
Metabolic pathways (map01100)
Biosynthesis of secondary metabolites (map01110)

Modules
3,6-Dimethylsalicylyl-CoA biosynthesis, malonyl-CoA => 6-methylsalicylate => 3,6-dimethylsalicylyl-CoA (M00829)

Cross-references
PubChem: 319902559
